OST3 (SGD:S000005611)
Organism: Saccharomyces cerevisiae S288C
Type: Gene Ontology causal activity model

Annotated activities:
- OST3 has dolichyl-diphosphooligosaccharide-protein glycotransferase activity [PMID 7622558]
- OST3 acts in protein O-linked glycosylation via mannose [PMID 22492205]
- OST3 acts in protein N-linked glycosylation [PMID 10358084]
- OST3 acts in glycoprotein biosynthetic process [PMID 7622558]
- OST3 acts in protein N-linked glycosylation (input PMT2) [PMID 28598353]
- OST3 has protein-disulfide reductase activity; input GAS1 [PMID 23416356]
Other statements:
- OST3 (located in endoplasmic reticulum) [PMID 26928762]
- OST3 (located in membrane) [PMID 7622558]
- OST3 (part of oligosaccharyltransferase complex) [PMID 9405463]